Silicic Acid
Mus musculus, Comparative Toxicogenomics Database, MeSH D012824

Interactions in context:
- Silicic Acid inhibits the reaction [aluminum nitrate results in decreased expression of CAT mRNA] (PMID 18096288)
- Silicic Acid inhibits the reaction [aluminum nitrate results in increased expression of GPX1 mRNA] (PMID 18096288)
- Silicic Acid inhibits the reaction [aluminum nitrate results in decreased expression of SOD1 mRNA] (PMID 18096288)
- Silicic Acid inhibits the reaction [aluminum nitrate results in decreased expression of SOD2 mRNA] (PMID 18096288)
- Silicic Acid inhibits the reaction [aluminum nitrate results in increased expression of TNF mRNA] (PMID 18096288)
